Curated chemical-gene interactions, Comparative Toxicogenomics Database
Organism: Mus musculus

The compound results in decreased expression of protein:
- Fos, Pcna, Trp53 (PMID 15020200)
- Bcl2, Ctnnb1 (PMID 10223192)
- Ccnd1, Jun (PMID 12584176)
- Mmp7 (PMID 18499699)

The compound results in increased expression of mRNA:
- Col1a2, Col5a2, Col6a2, Col6a3 (PMID 18499699)
- Cdkn1a (PMID 15688007)
- Mapk8 (PMID 17292881)
- Ptgs2 (PMID 10706128)
- Sat2 (PMID 17474863)

The compound results in increased expression of protein:
- Cdkn1a (PMID 15688007)
- Gdf15 (PMID 11984525)
- Srxn1 (PMID 27358234)

The compound results in decreased expression of mRNA:
- Mmp7 (PMID 18499699)
- Pla2g4a (PMID 10706128)

The compound results in decreased activity of protein:
- Glo1 (PMID 17243824)

The compound results in increased phosphorylation of protein:
- Mapk8 (PMID 17292881)

The compound results in increased activity of protein:
- Sat2 (PMID 17474863)

Interactions in context:
- [the compound co-treated with Putrescine] results in decreased activity of AMD1 protein (PMID 17474863)
- [the compound co-treated with Plant Extracts] results in decreased expression of CCND1 protein (PMID 12351151)
- CDKN1A protein results in increased susceptibility to the compound (PMID 11507085, 15688007)
- [the compound co-treated with Plant Extracts] results in decreased expression of CTNNB1 protein (PMID 12351151)
- the compound inhibits the reaction [IFNG protein results in increased expression of CXCL9 mRNA] (PMID 17010317)
- [the compound co-treated with Plant Extracts] results in decreased expression of JUN protein (PMID 12351151)
- the compound inhibits the reaction [PLA2G4A gene mutant form results in decreased expression of SOD1 protein] (PMID 15816863)
- PPARD protein affects the susceptibility to the compound (PMID 10866668)
- the compound analog results in decreased phosphorylation of and results in decreased activity of TEK protein (PMID 16215210)
- [the compound co-treated with Lipopolysaccharides] results in increased secretion of TNF protein (PMID 17328244)
- the compound inhibits the reaction [Okadaic Acid results in increased expression of TNF protein] (PMID 10757128)

Effects on cell and tissue processes:
- CDKN1A promotes the reaction [the compound results in increased apoptotic process], in Fibroblasts, Cells, Cultured (PMID 17292881)
- MAPK8 promotes the reaction [the compound results in increased apoptotic process], in Fibroblasts, Cells, Cultured (PMID 17292881)
- the compound results in increased apoptotic process, in Colon (PMID 15884131)
- the compound results in increased apoptotic process, in Intestine, Small (PMID 16950562)
- the compound inhibits the reaction [Lipopolysaccharides results in increased cell death], in Macrophages, Cell Line (PMID 17328244)
- CDKN1A promotes the reaction [the compound results in decreased cell population proliferation], in Fibroblasts, Cells, Cultured (PMID 17292881)
- MAPK8 promotes the reaction [the compound results in decreased cell population proliferation], in Fibroblasts, Cells, Cultured (PMID 17292881)
- the compound analog results in decreased cell population proliferation, in NIH 3T3 Cells (PMID 11844707)
- [the compound co-treated with 1,2-Dimethylhydrazine] results in increased cell population proliferation, in Colon, Epithelial Cells (PMID 9745616)
- the compound inhibits the reaction [IL2 protein results in increased cell population proliferation], in T-Lymphocytes, Cell Line (PMID 17328244)
- the compound results in decreased cell population proliferation, in NIH 3T3 Cells (PMID 11844707)
- [the compound co-treated with REN2] results in increased regulation of blood pressure, in Cardiovascular System (PMID 12586211)

Compound: Sulindac (MeSH D013467)
